Jerby2010_Liver_Metabolism (BioModels MODEL1009150002): Oxidative Phosphorylation (part 3 of 3)
Organism: an unnamed organism
6 reactions and 117 genes.

(continued) or 4905.1 and 10476.2 and 515.2 and 522.1 and 521.1 and 516.2 and 10632.1 and 9551.3 or 10632.1 and 518.3 and 4905.1 and 10476.1 and 9551.1 and 515.3 and 522.1 and 521.1 or 4905.1 and 515.3 and 10476.2 and 521.1 and 518.1 and 10632.1 and 9551.3 and 522.3 or 10632.1 and 4905.1 and 10476.1 and 517.2 and 522.4 and 9551.2 and 521.1 and 515.1 or 10632.1 and 4905.1 and 10476.1 and 9551.1 and 522.5 and 521.1 and 518.1 and 515.1 or 10632.1 and 517.1 and 4905.1 and 10476.1 and 515.2 and 522.5 and 9551.2 and 521.1 or 10632.1 and 518.3 and 4905.1 and 10476.1 and 522.2 and 515.3 and 9551.2 and 521.1 or 10632.1 and 4905.1 and 10476.1 and 515.3 and 9551.3 and 517.2 and 522.3 and 521.1 or 10632.1 and 518.3 and 4905.1 and 10476.1 and 522.1 and 9551.2 and 521.1 and 515.1 or 4905.1 and 522.2 and 10476.2 and 515.2 and 521.1 and 10632.1 and 518.2 and 9551.2 or 10632.1 and 4905.1 and 516.1 and 10476.2 and 515.2 and 522.4 and 9551.2 and 521.1 or 10632.1 and 4905.1 and 10476.1 and 522.2 and 9551.3 and 515.2 and 518.2 and 521.1 or 10632.1 and 4905.1 and 10476.1 and 515.3 and 9551.2 and 522.3 and 521.1 and 516.2 or 4905.1 and 10476.2 and 521.1 and 518.1 and 515.1 and 10632.1 and 9551.3 and 522.4 or 10632.1 and 4905.1 and 10476.1 and 522.2 and 9551.1 and 521.1 and 516.2 and 515.1 or 4905.1 and 515.3 and 10476.2 and 521.1 and 516.2 and 10632.1 and 522.5 and 9551.2 or 517.1 and 4905.1 and 515.3 and 10476.2 and 522.1 and 521.1 and 10632.1 and 9551.3 or 10632.1 and 4905.1 and 10476.1 and 522.2 and 9551.3 and 521.1 and 516.2 and 515.1 or 10632.1 and 4905.1 and 516.1 and 9551.3 and 10476.2 and 522.5 and 521.1 and 515.1 or 10632.1 and 4905.1 and 10476.1 and 9551.3 and 515.2 and 522.1 and 521.1 and 518.1 or 10632.1 and 517.1 and 4905.1 and 10476.1 and 522.2 and 9551.3 and 515.2 and 521.1 or 4905.1 and 9551.1 and 10476.2 and 522.1 and 521.1 and 516.2 and 515.1 and 10632.1 or 10632.1 and 4905.1 and 516.1 and 515.3 and 9551.3 and 10476.2 and 522.1 and 521.1 or 4905.1 and 522.2 and 10476.2 and 521.1 and 518.1 and 515.1 and 10632.1 and 9551.2 or 10632.1 and 517.1 and 4905.1 and 10476.1 and 9551.1 and 522.4 and 521.1 and 515.1 or 10632.1 and 4905.1 and 10476.1 and 516.1 and 522.1 and 9551.2 and 521.1 and 515.1 or 4905.1 and 522.2 and 10476.2 and 521.1 and 515.1 and 10632.1 and 517.2 and 9551.3 or 518.3 and 4905.1 and 515.3 and 10476.2 and 521.1 and 10632.1 and 9551.3 and 522.5 or 10632.1 and 4905.1 and 10476.1 and 515.3 and 522.1 and 9551.2 and 521.1 and 518.1 or 4905.1 and 9551.1 and 10476.2 and 515.2 and 521.1 and 10632.1 and 518.2 and 522.4 or 10632.1 and 4905.1 and 516.1 and 9551.1 and 10476.2 and 515.2 and 522.3 and 521.1 or 10632.1 and 4905.1 and 516.1 and 522.2 and 515.3 and 10476.2 and 9551.2 and 521.1 or 10632.1 and 4905.1 and 10476.1 and 522.2 and 9551.3 and 521.1 and 518.1 and 515.1 or 4905.1 and 10476.2 and 522.1 and 521.1 and 516.2 and 515.1 and 10632.1 and 9551.2 or 4905.1 and 9551.1 and 10476.2 and 521.1 and 515.1 and 10632.1 and 517.2 and 522.5 or 4905.1 and 9551.1 and 10476.2 and 515.2 and 521.1 and 516.2 and 10632.1 and 522.4 or 4905.1 and 515.3 and 10476.2 and 521.1 and 10632.1 and 518.2 and 9551.2 and 522.4 or 10632.1 and 4905.1 and 10476.1 and 9551.1 and 522.5 and 521.1 and 516.2 and 515.1 or 10632.1 and 518.3 and 4905.1 and 10476.1 and 522.2 and 515.2 and 9551.2 and 521.1 or 10632.1 and 4905.1 and 10476.1 and 516.1 and 515.3 and 522.1 and 9551.2 and 521.1 or 10632.1 and 4905.1 and 10476.1 and 522.2 and 515.2 and 9551.2 and 521.1 and 516.2 or 4905.1 and 522.2 and 9551.1 and 515.3 and 10476.2 and 521.1 and 516.2 and 10632.1 or 10632.1 and 518.3 and 4905.1 and 10476.1 and 9551.3 and 522.5 and 521.1 and 515.1 or 517.1 and 4905.1 and 10476.2 and 515.2 and 521.1 and 10632.1 and 9551.2 and 522.4 or 517.1 and 4905.1 and 10476.2 and 522.1 and 521.1 and 515.1 and 10632.1 and 9551.2 or 10632.1 and 4905.1 and 516.1 and 515.3 and 9551.3 and 10476.2 and 522.4 and 521.1 or 10632.1 and 4905.1 and 10476.1 and 9551.3 and 522.1 and 518.2 and 521.1 and 515.1 or 10632.1 and 4905.1 and 10476.1 and 9551.1 and 515.3 and 518.2 and 522.3 and 521.1 or 10632.1 and 4905.1 and 10476.1 and 516.1 and 9551.3 and 515.2 and 522.4 and 521.1 or 10632.1 and 4905.1 and 10476.1 and 515.2 and 522.1 and 9551.2 and 518.2 and 521.1 or 517.1 and 4905.1 and 522.2 and 10476.2 and 521.1 and 515.1 and 10632.1 and 9551.3 or 10632.1 and 4905.1 and 10476.1 and 522.2 and 9551.1 and 521.1 and 518.1 and 515.1 or 10632.1 and 4905.1 and 10476.1 and 516.1 and 9551.3 and 522.4 and 521.1 and 515.1 or 10632.1 and 4905.1 and 10476.1 and 522.2 and 9551.1 and 515.2 and 521.1 and 518.1 or 4905.1 and 10476.2 and 515.2 and 521.1 and 10632.1 and 518.2 and 9551.2 and 522.4 or 517.1 and 4905.1 and 515.3 and 10476.2 and 521.1 and 10632.1 and 9551.2 and 522.4 or 4905.1 and 9551.1 and 10476.2 and 521.1 and 518.1 and 515.1 and 10632.1 and 522.5 or 4905.1 and 522.2 and 10476.2 and 521.1 and 515.1 and 10632.1 and 518.2 and 9551.2 or 10632.1 and 4905.1 and 10476.1 and 516.1 and 515.2 and 9551.2 and 522.3 and 521.1)

2. inorganic diphosphatase, EC 3.6.1.1
   H2O + Diphosphate => H+ + 2 Phosphate  (mitochondrion)
   Genes: (27068.4) or (27068.1) or (27068.3) or (27068.2)

3. inorganic diphosphatase, EC 3.6.1.1
   H2O + Diphosphate => H+ + 2 Phosphate  (cytoplasm)
   Genes: 5464.1

4. NADH dehydrogenase, mitochondrial
   5 H+ [mitochondrion] + NADH [mitochondrion] + Ubiquinone-10 [mitochondrion] => 4 H+ [cytoplasm] + NAD+ [mitochondrion] + Ubiquinol-10 [mitochondrion]
   Genes: (4715.1) and (4720.1) and (4719.1) and (55967.1) and (4700.1) and (4709.1) and (4710.1) and (4726.1) and (4696.1) and (4718.1) and (4694.1) and (374291.1) and (4728.1) and (4717.1) and (4731.1) and (4705.1) and (4725.1) and (4716.1) and (4537.1) and (4722.1) and (7991.1) and (4541.1) and (4539.1) and (4712.1) and (4707.1) and (4701.1) and (4723.1) and (4698.1) and (4538.1) and (4697.1) and (51079.1) and (4714.1) and (4704.1) and (4711.1) and (126328.1) and (4724.1) and (4713.1) and (4536.1) and (4695.1) and (4702.1) and (4708.1) and (4706.1) and (4535.1) and (4540.1) and (4729.1) or (4715.1) and (4720.1) and (4719.1) and (4700.1) and (55967.1) and (4709.1) and (4710.1) and (4726.1) and (4718.1) and (4696.1) and (4694.1) and (374291.1) and (4728.1) and (4712.2) and (4717.1) and (4705.1) and (4725.1) and (4716.1) and (4537.1) and (7991.1) and (4722.1) and (4541.1) and (4539.1) and (4707.1) and (4701.1) and (4723.1) and (4698.1) and (4538.1) and (4697.1) and (51079.1) and (4714.1) and (4704.1) and (126328.1) and (4711.1) and (4724.1) and (4713.1) and (4536.1) and (4695.1) and (4702.1) and (4708.1) and (4706.1) and (4535.1) and (4731.2) and (4729.1) and (4540.1) or (4715.1) and (4720.1) and (4719.1) and (4700.1) and (55967.1) and (4709.1) and (4710.1) and (4726.1) and (4718.1) and (4696.1) and (4694.1) and (374291.1) and (4728.1) and (7991.2) and (4717.1) and (4705.1) and (4725.1) and (4537.1) and (4716.1) and (4722.1) and (4541.1) and (4712.1) and (4539.1) and (4707.1) and (4701.1) and (4723.1) and (4698.1) and (4538.1) and (4697.1) and (51079.1) and (4714.1) and (4704.1) and (4711.1) and (126328.1) and (4724.1) and (4713.1) and (4536.1) and (4695.1) and (4702.1) and (4708.1) and (4706.1) and (4731.2) and (4535.1) and (4540.1) and (4729.1) or (4715.1) and (4720.1) and (4719.1) and (55967.1) and (4700.1) and (4709.1) and (4710.1) and (4726.1) and (4696.1) and (4718.1) and (374291.1) and (4694.1) and (4728.1) and (4712.2) and (4717.1) and (4731.1) and (4705.1) and (4725.1) and (4537.1) and (4716.1) and (4722.1) and (7991.1) and (4541.1) and (4539.1) and (4707.1) and (4701.1) and (4723.1) and (4698.1) and (4538.1) and (4697.1) and (51079.1) and (4714.1) and (4704.1) and (126328.1) and (4711.1) and (4724.1) and (4713.1) and (4536.1) and (4695.1) and (4702.1) and (4708.1) and (4535.1) and (4706.1) and (4729.1) and (4540.1) or (4715.1) and (4720.1) and (4719.1) and (4700.1) and (55967.1) and (4709.1) and (4710.1) and (4726.1) and (4696.1) and (4718.1) and (4694.1) and (374291.1) and (4728.1) and (7991.2) and (4717.1) and (4731.1) and (4705.1) and (4725.1) and (4537.1) and (4716.1) and (4722.1) and (4541.1) and (4539.1) and (4712.1) and (4707.1) and (4701.1) and (4723.1) and (4698.1) and (4538.1) and (4697.1) and (51079.1) and (4714.1) and (4704.1) and (126328.1) and (4711.1) and (4724.1) and (4713.1) and (4536.1) and (4695.1) and (4702.1) and (4708.1) and (4706.1) and (4535.1) and (4540.1) and (4729.1) or (4715.1) and (4720.1) and (4719.1) and (4700.1) and (55967.1) and (4709.1) and (4710.1) and (4726.1) and (4718.1) and (4696.1) and (374291.1) and (4694.1) and (4728.1) and (7991.2) and (4712.2) and (4717.1) and (4705.1) and (4725.1) and (4716.1) and (4537.1) and (4722.1) and (4541.1) and (4539.1) and (4707.1) and (4701.1) and (4698.1) and (4723.1) and (4538.1) and (4697.1) and (51079.1) and (4714.1) and (4704.1) and (4711.1) and (126328.1) and (4724.1) and (4536.1) and (4713.1) and (4695.1) and (4702.1) and (4708.1) and (4706.1) and (4731.2) and (4535.1) and (4540.1) and (4729.1) or (4715.1) and (4720.1) and (4719.1) and (4700.1) and (55967.1) and (4709.1) and (4710.1) and (4726.1) and (4718.1) and (4696.1) and (374291.1) and (4694.1) and (4728.1) and (4717.1) and (4705.1) and (4725.1) and (4537.1) and (4716.1) and (4722.1) and (7991.1) and (4541.1) and (4712.1) and (4539.1) and (4707.1) and (4701.1) and (4723.1) and (4698.1) and (4538.1) and (4697.1) and (51079.1) and (4714.1) and (4704.1) and (4711.1) and (126328.1) and (4724.1) and (4713.1) and (4536.1) and (4695.1) and (4702.1) and (4708.1) and (4706.1) and (4535.1) and (4731.2) and (4540.1) and (4729.1) or (4715.1) and (4720.1) and (4719.1) and (4700.1) and (55967.1) and (4709.1) and (4710.1) and (4726.1) and (4718.1) and (4696.1) and (374291.1) and (4694.1) and (4728.1) and (7991.2) and (4712.2) and (4717.1) and (4731.1) and (4705.1) and (4725.1) and (4537.1) and (4716.1) and (4722.1) and (4541.1) and (4539.1) and (4707.1) and (4701.1) and (4698.1) and (4723.1) and (4538.1) and (4697.1) and (51079.1) and (4714.1) and (4704.1) and (4711.1) and (126328.1) and (4724.1) and (4713.1) and (4536.1) and (4695.1) and (4702.1) and (4708.1) and (4706.1) and (4535.1) and (4540.1) and (4729.1)

5. ubiquinol-6 cytochrome c reductase, Complex III
   2 Ferricytochrome c [mitochondrion] + 2 H+ [mitochondrion] + Ubiquinol-10 [mitochondrion] => 2 Ferrocytochrome C [mitochondrion] + 4 H+ [cytoplasm] + Ubiquinone-10 [mitochondrion]
   Genes: (7384.1) and (7388.1) and (4519.1) and (10975.1) and (29796.2) and (7385.1) and (1537.1) and (7386.1) and (27089.1) and (7381.1) or (7384.1) and (7388.1) and (29796.1) and (10975.1) and (4519.1) and (7385.1) and (7386.1) and (1537.1) and (27089.1) and (7381.1)

6. cytochrome c oxidase, mitochondrial Complex IV
   4 Ferrocytochrome C [mitochondrion] + 7.92 H+ [mitochondrion] + O2 [mitochondrion] => 4 Ferricytochrome c [mitochondrion] + 1.96 H2O [mitochondrion] + 4 H+ [cytoplasm] + 0.02 Superoxide anion [mitochondrion]
   Genes: (1351.1) and (1329.1) and (1347.1) and (1327.1) and (9167.1) and (341947.1) and (4512.1) and (1350.1) and (1349.1) and (1339.1) and (4513.1) and (9377.1) and (1345.1) and (125965.1) and (4514.1) and (170712.1) and (1346.1) and (1340.1) and (1337.1) and (84701.1)